Ankrah2021 - Genome scale metabolic model of Drosophila gut microbe Acetobacter pomorum (BioModels MODEL2002040003): Transport
Organism: Acetobacter pomorum
153 reactions and 78 genes.

1. ALAGLUabc
   L-alanyl-L-glutamate [extracellular] + ATP [cytoplasm] + H2O [cytoplasm] -> ADP [cytoplasm] + L-alanyl-L-glutamate [cytoplasm] + H+ [cytoplasm] + Phosphate [cytoplasm]
   Genes: ApDm4_0276 or ApDm4_0275

2. ALATHRabc
   L-alanyl-L-threonine [extracellular] + ATP [cytoplasm] + H2O [cytoplasm] -> ADP [cytoplasm] + L-alanyl-L-threonine [cytoplasm] + H+ [cytoplasm] + Phosphate [cytoplasm]
   Genes: ApDm4_0276 or ApDm4_0275

3. GLYASNabc
   ATP [cytoplasm] + Glycyl-L-asparagine [extracellular] + H2O [cytoplasm] -> ADP [cytoplasm] + Glycyl-L-asparagine [cytoplasm] + H+ [cytoplasm] + Phosphate [cytoplasm]
   Genes: ApDm4_0276 or ApDm4_0275

4. GLYASPabc
   ATP [cytoplasm] + Glycyl-L-aspartate [extracellular] + H2O [cytoplasm] -> ADP [cytoplasm] + Glycyl-L-aspartate [cytoplasm] + H+ [cytoplasm] + Phosphate [cytoplasm]
   Genes: ApDm4_0276 or ApDm4_0275

5. Gly-Cys ABC transporters
   ATP [cytoplasm] + Gly-Cys [extracellular] + H2O [cytoplasm] -> ADP [cytoplasm] + Gly-Cys [cytoplasm] + H+ [cytoplasm] + Phosphate [cytoplasm]
   Genes: ApDm4_0276 or ApDm4_0275

6. GLYGLUabc
   ATP [cytoplasm] + Glycyl-L-glutamate [extracellular] + H2O [cytoplasm] -> ADP [cytoplasm] + Glycyl-L-glutamate [cytoplasm] + H+ [cytoplasm] + Phosphate [cytoplasm]
   Genes: ApDm4_0276 or ApDm4_0275

7. Transport of Glycylleucine by the apical PEPT1 amino acid transporters across the brush border cells of the enterocytes of the intestine and renal cells
   ATP [cytoplasm] + Glycylleucine [extracellular] + H2O [cytoplasm] -> ADP [cytoplasm] + Glycylleucine [cytoplasm] + H+ [cytoplasm] + Phosphate [cytoplasm]
   Genes: ApDm4_0276 or ApDm4_0275

8. GLYPHEabc
   ATP [cytoplasm] + Glycylphenylalanine [extracellular] + H2O [cytoplasm] -> ADP [cytoplasm] + Glycylphenylalanine [cytoplasm] + H+ [cytoplasm] + Phosphate [cytoplasm]
   Genes: ApDm4_0276 or ApDm4_0275

9. GLYPROabc
   ATP [cytoplasm] + Glycylproline [extracellular] + H2O [cytoplasm] -> ADP [cytoplasm] + Glycylproline [cytoplasm] + H+ [cytoplasm] + Phosphate [cytoplasm]
   Genes: ApDm4_0276 or ApDm4_0275

10. Gly-Try ABC transporters
   ATP [cytoplasm] + Glycyl-L-tyrosine [extracellular] + H2O [cytoplasm] -> ADP [cytoplasm] + Glycyl-L-tyrosine [cytoplasm] + H+ [cytoplasm] + Phosphate [cytoplasm]
   Genes: ApDm4_0276 or ApDm4_0275

11. METALAabc
   ATP [cytoplasm] + H2O [cytoplasm] + L-methionyl-L-alanine [extracellular] -> ADP [cytoplasm] + H+ [cytoplasm] + L-methionyl-L-alanine [cytoplasm] + Phosphate [cytoplasm]
   Genes: ApDm4_0276 or ApDm4_0275

12. ALAt3
   L-Alanine [cytoplasm] + H+ [extracellular] -> L-Alanine [extracellular] + H+ [cytoplasm]

13. Arginine/ornithine antiporter
   L-Arginine [extracellular] + Ornithine [cytoplasm] <-> L-Arginine [cytoplasm] + Ornithine [extracellular]
   Genes: ApDm4_1809

14. ASNt2
   L-Asparagine [extracellular] + H+ [extracellular] <-> L-Asparagine [cytoplasm] + H+ [cytoplasm]
   Genes: ApDm4_2425 and ApDm4_1760 and ApDm4_2134

15. ASPt2
   L-Aspartate [extracellular] + H+ [extracellular] -> L-Aspartate [cytoplasm] + H+ [cytoplasm]
   Genes: ApDm4_1417

16. CYSt3
   L-Cysteine [cytoplasm] + H+ [extracellular] -> L-Cysteine [extracellular] + H+ [cytoplasm]

17. D-Alanine transport via diffusion (extracellular to periplasm)
   D-Alanine [periplasm] <-> D-Alanine [extracellular]

18. D-serine transport via proton symport
   H+ [extracellular] + D-Serine [extracellular] <-> H+ [cytoplasm] + D-Serine [cytoplasm]

19. GLNt2
   L-Glutamine [extracellular] + H+ [extracellular] <-> L-Glutamine [cytoplasm] + H+ [cytoplasm]

20. GLUt2
   L-Glutamate [extracellular] + H+ [extracellular] <-> L-Glutamate [cytoplasm] + H+ [cytoplasm]

21. GLYt2
   Glycine [extracellular] + H+ [extracellular] <-> Glycine [cytoplasm] + H+ [cytoplasm]

22. HISt3
   H+ [extracellular] + L-Histidine [cytoplasm] -> H+ [cytoplasm] + L-Histidine [extracellular]

23. ILEt3
   H+ [extracellular] + L-Isoleucine [cytoplasm] -> H+ [cytoplasm] + L-Isoleucine [extracellular]

24. LEUt3
   H+ [extracellular] + L-Leucine [cytoplasm] -> H+ [cytoplasm] + L-Leucine [extracellular]

25. LYSt3
   H+ [extracellular] + L-Lysine [cytoplasm] -> H+ [cytoplasm] + L-Lysine [extracellular]
   Genes: ApDm4_0401 or ApDm4_2501

26. D-methionine transport via ABC system
   ATP [cytoplasm] + H2O [cytoplasm] + D-Methionine [extracellular] -> ADP [cytoplasm] + H+ [cytoplasm] + D-Methionine [cytoplasm] + Phosphate [cytoplasm]
   Genes: ApDm4_2113 and ApDm4_2112 and ApDm4_2111

27. PHEt2
   H+ [extracellular] + L-Phenylalanine [extracellular] <-> H+ [cytoplasm] + L-Phenylalanine [cytoplasm]
   Genes: ApDm4_2616

28. PROt2
   H+ [extracellular] + L-Proline [extracellular] <-> H+ [cytoplasm] + L-Proline [cytoplasm]
   Genes: ApDm4_2140 or ApDm4_2623

29. SERt2
   H+ [extracellular] + L-Serine [extracellular] <-> H+ [cytoplasm] + L-Serine [cytoplasm]
   Genes: ApDm4_0541

30. THRt3
   H+ [extracellular] + L-Threonine [cytoplasm] -> H+ [cytoplasm] + L-Threonine [extracellular]

31. TRPt2
   H+ [extracellular] + L-Tryptophan [extracellular] <-> H+ [cytoplasm] + L-Tryptophan [cytoplasm]
   Genes: ApDm4_2616

32. TYRt2
   H+ [extracellular] + L-Tyrosine [extracellular] <-> H+ [cytoplasm] + L-Tyrosine [cytoplasm]
   Genes: ApDm4_2616

33. VALt3
   H+ [extracellular] + L-Valine [cytoplasm] -> H+ [cytoplasm] + L-Valine [extracellular]

34. 26DAPMt3
   meso-2,6-Diaminoheptanedioate [cytoplasm] + H+ [extracellular] -> meso-2,6-Diaminoheptanedioate [extracellular] + H+ [cytoplasm]

35. Ammonia reversible transport
   Ammonium [extracellular] <-> Ammonium [cytoplasm]
   Genes: ApDm4_2257

36. Nitrite transport via diffusion (extracellular to periplasm)
   Nitrite [extracellular] <-> Nitrite [periplasm]

37. Nitrite transport in via proton symport, reversible (periplasm)
   H+ [periplasm] + Nitrite [periplasm] <-> H+ [cytoplasm] + Nitrite [cytoplasm]

38. NO3abc
   ATP [cytoplasm] + H2O [cytoplasm] + Nitrate [extracellular] -> ADP [cytoplasm] + H+ [cytoplasm] + Nitrate [cytoplasm] + Phosphate [cytoplasm]
   Genes: ApDm4_1059 or ApDm4_0879

39. Urea transport via diffusion (extracellular to periplasm)
   Urea [extracellular] <-> Urea [periplasm]

40. Urea transport via facilitate diffusion (periplasm)
   Urea [periplasm] <-> Urea [cytoplasm]
   Genes: (ApDm4_1523 and ApDm4_1524 and ApDm4_1525 and ApDm4_1526 and ApDm4_1527) or (ApDm4_1833 and ApDm4_1834 and ApDm4_1835 and ApDm4_1836 and ApDm4_1837)

41. BUTSO3abc
   ATP [cytoplasm] + butanesulfonate [extracellular] + H2O [cytoplasm] -> ADP [cytoplasm] + butanesulfonate [cytoplasm] + H+ [cytoplasm] + Phosphate [cytoplasm]
   Genes: ApDm4_0878

42. ETHSO3abc
   ATP [cytoplasm] + ethanesulfonate [extracellular] + H2O [cytoplasm] -> ADP [cytoplasm] + ethanesulfonate [cytoplasm] + H+ [cytoplasm] + Phosphate [cytoplasm]
   Genes: ApDm4_0878

43. GLYBt2
   Glycine betaine [extracellular] + H+ [extracellular] <-> Glycine betaine [cytoplasm] + H+ [cytoplasm]
   Genes: ApDm4_2140 or ApDm4_2623

44. Hexanesulfonate transport via ABC system
   ATP [cytoplasm] + H2O [cytoplasm] + Hexanesulfonate [extracellular] -> ADP [cytoplasm] + H+ [cytoplasm] + Hexanesulfonate [cytoplasm] + Phosphate [cytoplasm]
   Genes: ApDm4_0878

45. ISETACabc
   ATP [cytoplasm] + H2O [cytoplasm] + Isethionic acid [extracellular] -> ADP [cytoplasm] + H+ [cytoplasm] + Isethionic acid [cytoplasm] + Phosphate [cytoplasm]
   Genes: ApDm4_0878

46. Cysteate transport via ABC system
   L-Cysteate [extracellular] + ATP [cytoplasm] + H2O [cytoplasm] -> L-Cysteate [cytoplasm] + ADP [cytoplasm] + H+ [cytoplasm] + Phosphate [cytoplasm]
   Genes: ApDm4_0878

47. Methanesulfonate transport via ABC system
   ATP [cytoplasm] + H2O [cytoplasm] + methanesulfonate [extracellular] -> ADP [cytoplasm] + H+ [cytoplasm] + methanesulfonate [cytoplasm] + Phosphate [cytoplasm]
   Genes: ApDm4_0878

48. Putrescine transport via ABC system, EC 3.6.3.31
   ATP [cytoplasm] + H2O [cytoplasm] + Putrescine [extracellular] -> ADP [cytoplasm] + H+ [cytoplasm] + Phosphate [cytoplasm] + Putrescine [cytoplasm]
   Genes: ApDm4_1698 and ApDm4_1697

49. Sulfate transport in via proton symport
   H+ [extracellular] + Sulfate [extracellular] <-> H+ [cytoplasm] + Sulfate [cytoplasm]
   Genes: ApDm4_1808 or ApDm4_0041

50. Spermidine transport via ABC system, EC 3.6.3.31
   ATP [cytoplasm] + H2O [cytoplasm] + Spermidine [extracellular] -> ADP [cytoplasm] + H+ [cytoplasm] + Phosphate [cytoplasm] + Spermidine [cytoplasm]
   Genes: ApDm4_1698 and ApDm4_1697

51. Sulfate transport via ABC system, EC 3.6.3.25
   ATP [cytoplasm] + H2O [cytoplasm] + Sulfate [extracellular] -> ADP [cytoplasm] + H+ [cytoplasm] + Phosphate [cytoplasm] + Sulfate [cytoplasm]
   Genes: (ApDm4_2424 and ApDm4_2422 and ApDm4_2423) or (ApDm4_2424 and ApDm4_2422 and ApDm4_2423 and ApDm4_2419)

52. SULFACabc
   ATP [cytoplasm] + H2O [cytoplasm] + sulfoacetate [extracellular] -> ADP [cytoplasm] + H+ [cytoplasm] + Phosphate [cytoplasm] + sulfoacetate [cytoplasm]
   Genes: ApDm4_0878

53. Taurine transport via ABC system, EC 3.6.3.36
   ATP [cytoplasm] + H2O [cytoplasm] + Taurine [extracellular] -> ADP [cytoplasm] + H+ [cytoplasm] + Phosphate [cytoplasm] + Taurine [cytoplasm]
   Genes: ApDm4_0878 or ApDm4_0879 or ApDm4_1059

54. Thiosulfate transport via ABC system, EC 3.6.3.25
   ATP [cytoplasm] + H2O [cytoplasm] + Thiosulfate [extracellular] -> ADP [cytoplasm] + H+ [cytoplasm] + Phosphate [cytoplasm] + Thiosulfate [cytoplasm]
   Genes: (ApDm4_2424 and ApDm4_2422 and ApDm4_2423) or (ApDm4_2424 and ApDm4_2422 and ApDm4_2423 and ApDm4_2419)

55. Acetaldehyde reversible transport
   Acetaldehyde [extracellular] <-> Acetaldehyde [cytoplasm]
   Genes: non-geneassociatedreaction

56. AACOAt4
   Acetoacetyl-CoA [extracellular] -> Acetoacetyl-CoA [cytoplasm]

57. Acetate transport via diffusion (extracellular to periplasm)
   Acetate [extracellular] <-> Acetate [periplasm]

58. Acetate reversible transport via proton symport (periplasm)
   Acetate [periplasm] + H+ [periplasm] <-> Acetate [cytoplasm] + H+ [cytoplasm]
   Genes: ApDm4_1441

59. Na+/Acetate symport (periplasm)
   Acetate [periplasm] + Sodium [periplasm] -> Acetate [cytoplasm] + Sodium [cytoplasm]
   Genes: ApDm4_2120

60. ACTNRdiff
   R Acetoin [extracellular] <-> R Acetoin [cytoplasm]

61. ACTNSdiff
   S Acetoin [extracellular] <-> S Acetoin [cytoplasm]

62. ACETOLt
   Acetol [cytoplasm] <-> Acetol [extracellular]

63. 2 oxoglutarate reversible transport via symport
   2-Oxoglutarate [extracellular] + H+ [extracellular] <-> 2-Oxoglutarate [cytoplasm] + H+ [cytoplasm]
   Genes: ApDm4_0924

64. L-arabinose transport via proton symport
   L-Arabinose [extracellular] + H+ [extracellular] <-> L-Arabinose [cytoplasm] + H+ [cytoplasm]
   Genes: ApDm4_2335

65. BTDt1-SS
   (S,S)-2,3-Butanediol [cytoplasm] <-> (S,S)-2,3-Butanediol [extracellular]

66. D-LACt2
   H+ [extracellular] + D-Lactate [extracellular] <-> H+ [cytoplasm] + D-Lactate [cytoplasm]
   Genes: ApDm4_2333

67. ETHAt2
   Ethanolamine [extracellular] + H+ [extracellular] <-> Ethanolamine [cytoplasm] + H+ [cytoplasm]
   Genes: ApDm4_2415

68. Ethanol transport via diffusion (extracellular to periplasm)
   Ethanol [extracellular] <-> Ethanol [periplasm]

69. Ethanol reversible transport via diffusion (periplasm)
   Ethanol [periplasm] <-> Ethanol [cytoplasm]

70. Formaldehyde transport via diffusion (extracellular to periplasm)
   Formaldehyde [cytoplasm] <-> Formaldehyde [extracellular]

71. Formate transport via diffusion (extracellular to periplasm)
   Formate [extracellular] <-> Formate [periplasm]

72. FORtpp
   Formate [periplasm] <-> Formate [cytoplasm]

73. Fumarate reversible transport via symport
   Fumarate [extracellular] + H+ [extracellular] <-> Fumarate [cytoplasm] + H+ [cytoplasm]
   Genes: ApDm4_1417

74. D galactose transport in via proton symport
   D-Galactose [extracellular] + H+ [extracellular] -> D-Galactose [cytoplasm] + H+ [cytoplasm]
   Genes: ApDm4_2335

75. D-glucose transport via ABC system (periplasm), EC 3.6.3.17
   ATP [cytoplasm] + D-Glucose [periplasm] + H2O [cytoplasm] -> ADP [cytoplasm] + D-Glucose [cytoplasm] + H+ [cytoplasm] + Phosphate [cytoplasm]
   Genes: ApDm4_2378 and ApDm4_2379

76. D-gluconate transport via proton symport, reversible (periplasm)
   D-Gluconate [periplasm] + H+ [periplasm] <-> D-Gluconate [cytoplasm] + H+ [cytoplasm]

77. D-gluconate transport via diffusion (extracellular to periplasm)
   D-Gluconate [periplasm] <-> D-Gluconate [extracellular]
   Genes: ApDm4_2155

78. GLCt
   D-Glucose [extracellular] + H+ [extracellular] -> D-Glucose [cytoplasm] + H+ [cytoplasm]
   Genes: ApDm4_2335 or ApDm4_1396

79. Glycolate transport via proton symport, reversible
   Glycolate [extracellular] + H+ [extracellular] <-> Glycolate [cytoplasm] + H+ [cytoplasm]
   Genes: ApDm4_2333

80. Glycerol transport via channel
   Glycerol [cytoplasm] <-> Glycerol [extracellular]
   Genes: ApDm4_0558

81. L-LACt2
   H+ [extracellular] + L-Lactate [extracellular] <-> H+ [cytoplasm] + L-Lactate [cytoplasm]
   Genes: ApDm4_2333

82. MALDt
   2 H+ [extracellular] + D-Malate [extracellular] -> 2 H+ [cytoplasm] + D-Malate [cytoplasm]
   Genes: ApDm4_1417

83. MALt2
   H+ [extracellular] + L-Malate [extracellular] <-> H+ [cytoplasm] + L-Malate [cytoplasm]
   Genes: ApDm4_1417

84. D-mannose transport via PEP:Pyr PTS
   D-Mannose [extracellular] + Phosphoenolpyruvate [cytoplasm] -> D-Mannose 6-phosphate [cytoplasm] + Pyruvate [cytoplasm]
   Note: EII_man;hpr;ptsI

85. Methylglyoxal transport (cytosol to extracellular)
   Methylglyoxal [cytoplasm] <-> Methylglyoxal [extracellular]

86. OROt6
   H+ [extracellular] + Orotate [extracellular] <-> H+ [cytoplasm] + Orotate [cytoplasm]
   Genes: ApDm4_1417

87. Succinate transport via diffusion (extracellular to periplasm)
   Succinate [extracellular] <-> Succinate [periplasm]

88. Succinate transport via diffusion in (periplasm)
   Succinate [periplasm] <-> Succinate [cytoplasm]
   Genes: ApDm4_1417

89. Succinate transport via proton symport (2 H) (periplasm)
   2 H+ [periplasm] + Succinate [periplasm] -> 2 H+ [cytoplasm] + Succinate [cytoplasm]
   Genes: ApDm4_1441

90. SUCCOAtr
   Succinyl-CoA [extracellular] <-> Succinyl-CoA [cytoplasm]

91. Sucrose transport transport via diffusion (extracellular to periplasm)
   Sucrose [extracellular] <-> Sucrose [periplasm]

92. SUCRt
   Sucrose [periplasm] <-> Sucrose [cytoplasm]

93. Trehalose transport via PEP:Pyr PTS, EC 2.7.1.69
   Phosphoenolpyruvate [cytoplasm] + Trehalose [extracellular] -> Pyruvate [cytoplasm] + alpha,alpha'-Trehalose 6-phosphate [cytoplasm]
   Note: crr;ptsHI,treB

94. D xylose reversible transport
   H+ [extracellular] + D-Xylose [extracellular] <-> H+ [cytoplasm] + D-Xylose [cytoplasm]
   Genes: ApDm4_2335

95. ASO3tr, EC 3.6.3.16
   arsenite [cytoplasm] + ATP [cytoplasm] + H2O [cytoplasm] -> ADP [cytoplasm] + arsenite [extracellular] + H+ [cytoplasm] + Phosphate [cytoplasm]

96. Calcium (Ca+2) transport out via proton antiport (periplasm)
   Calcium [cytoplasm] + H+ [periplasm] -> Calcium [periplasm] + H+ [cytoplasm]

97. Calcium (Ca+2) transport via diffusion (extracellular to periplasm), EC 3.6.3.8
   Calcium [extracellular] <-> Calcium [periplasm]

98. Calcium / sodium antiporter (1:1)
   Calcium [cytoplasm] + Sodium [periplasm] <-> Calcium [periplasm] + Sodium [cytoplasm]

99. Cobinamide transport via ABC system (uptake, periplasm), EC 3.6.3.33
   ATP [cytoplasm] + Cobinamide [extracellular] + H2O [cytoplasm] -> ADP [cytoplasm] + Cobinamide [cytoplasm] + H+ [cytoplasm] + Phosphate [cytoplasm]
   Genes: ApDm4_0325 and ApDm4_0324

100. Cob(1)alamin transport via ABC system, EC 3.6.3.33
   ATP [cytoplasm] + Cob(I)alamin [extracellular] + H2O [cytoplasm] -> ADP [cytoplasm] + Cob(I)alamin [cytoplasm] + H+ [cytoplasm] + Phosphate [cytoplasm]
   Genes: ApDm4_0325 and ApDm4_0324

101. Cadmium transport out via ABC system, EC 3.6.3.3, 3.6.3.46
   ATP [cytoplasm] + Cadmium [cytoplasm] + H2O [cytoplasm] -> ADP [cytoplasm] + Cadmium [extracellular] + H+ [cytoplasm] + Phosphate [cytoplasm]
   Genes: ApDm4_1094

102. CD2t3
   Cadmium [cytoplasm] + H+ [extracellular] -> Cadmium [extracellular] + H+ [cytoplasm]
   Genes: ApDm4_2725

103. CLt3_2
   2 Chloride [extracellular] + H+ [cytoplasm] -> 2 Chloride [cytoplasm] + H+ [extracellular]
   Genes: ApDm4_2728

104. Chloride ion transport in via diffusion
   Chloride [extracellular] -> Chloride [cytoplasm]
   Genes: ApDm4_2307

105. CO2ex
   CO2 [cytoplasm] -> CO2 [extracellular]

106. COBALT2t3
   Co2+ [cytoplasm] + H+ [extracellular] -> Co2+ [extracellular] + H+ [cytoplasm]
   Genes: ApDm4_2725

107. Cobalt (Co+2) transport via diffusion (extracellular to cytoplasm)
   Co2+ [cytoplasm] <-> Co2+ [extracellular]
   Genes: ApDm4_0459

108. CU1abc
   ATP [cytoplasm] + Cu+ [cytoplasm] + H2O [cytoplasm] -> ADP [cytoplasm] + Cu+ [extracellular] + H+ [cytoplasm] + Phosphate [cytoplasm]
   Genes: ApDm4_1094

109. FE2t2
   Fe2+ [extracellular] + H+ [extracellular] -> Fe2+ [cytoplasm] + H+ [cytoplasm]
   Genes: ApDm4_2080

110. Iron (III) transport via diffusion (extracellular to periplasm)
   Fe3+ [extracellular] <-> Fe3+ [cytoplasm]

111. FECabc
   ATP [cytoplasm] + 2 Citrate [extracellular] + Fe3+ [extracellular] + H2O [cytoplasm] -> ADP [cytoplasm] + 2 Citrate [cytoplasm] + Fe3+ [cytoplasm] + H+ [cytoplasm] + Phosphate [cytoplasm]
   Genes: ApDm4_2148

112. H2Ot2pp
   H2O [cytoplasm] <-> H2O [periplasm]

113. H2O transport via diffusion (extracellular to periplasm)
   H2O [periplasm] <-> H2O [extracellular]

114. Hydrogen sulfide oxidation
   Hydrogen sulfide + 2 O2 -> 2 H+ + Sulfate  (cytoplasm)

115. H2Str
   Hydrogen sulfide [cytoplasm] <-> Hydrogen sulfide [extracellular]

116. HG2abc
   ATP [cytoplasm] + H2O [cytoplasm] + Hg2+ [cytoplasm] -> ADP [cytoplasm] + H+ [cytoplasm] + Hg2+ [extracellular] + Phosphate [cytoplasm]
   Genes: ApDm4_1094

117. Proton transport via diffusion (extracellular to periplasm)
   H+ [periplasm] <-> H+ [extracellular]

118. Htpp
   H+ [cytoplasm] <-> H+ [periplasm]

119. Magnesium transport in/out via permease (no H+)
   magnesium [cytoplasm] <-> magnesium [extracellular]
   Genes: ApDm4_0459

120. Molybdate transport via ABC system, EC 3.6.3.29
   ATP [cytoplasm] + H2O [cytoplasm] + Molybdate [extracellular] -> ADP [cytoplasm] + H+ [cytoplasm] + Molybdate [cytoplasm] + Phosphate [cytoplasm]
   Genes: (ApDm4_2424 and ApDm4_2422 and ApDm4_2423 and ApDm4_2419) or (ApDm4_2424 and ApDm4_2422 and ApDm4_2423)

121. Sodium proton antiporter (H:NA is 2)
   2 H+ [extracellular] + Sodium [cytoplasm] -> 2 H+ [cytoplasm] + Sodium [extracellular]
   Genes: ApDm4_0269 or ApDm4_2371 or ApDm4_0321 or ApDm4_0145 or ApDm4_2767

122. Oxygen transport via diffusion (extracellular to periplasm)
   O2 [extracellular] -> O2 [cytoplasm]

123. PBt
   Lead [cytoplasm] + ATP [cytoplasm] + H2O [cytoplasm] -> Lead [extracellular] + ADP [cytoplasm] + H+ [cytoplasm] + Phosphate [cytoplasm]
   Genes: ApDm4_1094

124. Phosphate transport via ABC system, EC 3.6.3.27
   ATP [cytoplasm] + H2O [cytoplasm] + Phosphate [extracellular] <-> ADP [cytoplasm] + H+ [cytoplasm] + 2 Phosphate [cytoplasm]
   Genes: (ApDm4_0792 or ApDm4_0500) and ApDm4_1351 and ApDm4_1352 and ApDm4_1350

125. Phosphate reversible transport via symport (periplasm)
   H+ [periplasm] + Phosphate [periplasm] <-> H+ [cytoplasm] + Phosphate [cytoplasm]
   Genes: ApDm4_2740

126. PIuabc
   ATP [cytoplasm] + H2O [cytoplasm] + Phosphate [periplasm] -> ADP [cytoplasm] + H+ [cytoplasm] + 2 Phosphate [cytoplasm]
   Genes: ApDm4_1351 and ApDm4_1350 and ApDm4_1352 and ApDm4_0500

127. 5-Methylthio-D-ribose transport via proton diffusion (extracellular to periplasm)
   5-Methylthio-D-ribose [cytoplasm] -> 5-Methylthio-D-ribose [extracellular]

128. ALLTNt
   Allantoin [extracellular] + H+ [extracellular] <-> Allantoin [cytoplasm] + H+ [cytoplasm]
   Genes: ApDm4_2632

129. dUMPt
   dUMP [extracellular] + H+ [extracellular] <-> dUMP [cytoplasm] + H+ [cytoplasm]

130. Hypoxanthine transport
   H+ [extracellular] + Hypoxanthine [extracellular] <-> H+ [cytoplasm] + Hypoxanthine [cytoplasm]
   Genes: ApDm4_2295

131. L-Methionine S-oxide transport via ABC system
   ATP [cytoplasm] + H2O [cytoplasm] + L-Methionine Sulfoxide [extracellular] -> ADP [cytoplasm] + H+ [cytoplasm] + L-Methionine Sulfoxide [cytoplasm] + Phosphate [cytoplasm]
   Genes: ApDm4_2113 and ApDm4_2112 and ApDm4_2111

132. Uracil transport in via proton symport
   H+ [extracellular] + Uracil [extracellular] <-> H+ [cytoplasm] + Uracil [cytoplasm]
   Genes: ApDm4_2632

133. XANt2r
   H+ [extracellular] + Xanthine [extracellular] <-> H+ [cytoplasm] + Xanthine [cytoplasm]
   Genes: ApDm4_0521

134. MNXR81564
   Adenosylcobalamin [extracellular] + ATP [cytoplasm] + H2O [cytoplasm] <-> Adenosylcobalamin [cytoplasm] + ADP [cytoplasm] + H+ [cytoplasm] + Phosphate [cytoplasm]
   Genes: ApDm4_0325 and ApDm4_0324

135. Biotin ABC transporter
   Biotin [extracellular] + H+ [extracellular] <-> Biotin [cytoplasm] + H+ [cytoplasm]

136. NMN permease
   Nicotinamide D-ribonucleotide [cytoplasm] <-> Nicotinamide D-ribonucleotide [extracellular]
   Genes: ApDm4_2764

137. PDX5Pt
   Pyridoxine 5-phosphate [cytoplasm] <-> Pyridoxine 5-phosphate [extracellular]

138. PNTOt
   Sodium [extracellular] + (R)-Pantothenate [extracellular] <-> Sodium [cytoplasm] + (R)-Pantothenate [cytoplasm]

139. RIBFLVt
   H+ [cytoplasm] + Riboflavin [cytoplasm] <-> H+ [extracellular] + Riboflavin [extracellular]

140. THFt
   5,6,7,8-Tetrahydrofolate [cytoplasm] <-> 5,6,7,8-Tetrahydrofolate [extracellular]

141. THMt
   H+ [cytoplasm] + Thiamin [cytoplasm] <-> H+ [extracellular] + Thiamin [extracellular]
   Genes: ApDm4_2632

142. L-methionine transport via ABC system
   ATP [cytoplasm] + H2O [cytoplasm] + L-Methionine [extracellular] -> ADP [cytoplasm] + H+ [cytoplasm] + L-Methionine [cytoplasm] + Phosphate [cytoplasm]
   Genes: ApDm4_2113 and ApDm4_2112 and ApDm4_2111

143. L methionine transport out via proton antiport
   H+ [extracellular] + L-Methionine [cytoplasm] -> H+ [cytoplasm] + L-Methionine [extracellular]

144. Copper transport via ABC system, EC 3.6.3.4
   ATP [cytoplasm] + Cu2+ [extracellular] + H2O [cytoplasm] -> ADP [cytoplasm] + Cu2+ [cytoplasm] + H+ [cytoplasm] + Phosphate [cytoplasm]
   Genes: ApDm4_1094

145. Copper export via ATPase, EC 3.6.3, 3.6.3.4
   ATP [cytoplasm] + Cu2+ [cytoplasm] + H2O [cytoplasm] -> ADP [cytoplasm] + Cu2+ [extracellular] + H+ [cytoplasm] + Phosphate [cytoplasm]
   Genes: ApDm4_1094

146. Kt2
   H+ [extracellular] + potassium [extracellular] -> H+ [cytoplasm] + potassium [cytoplasm]
   Genes: ApDm4_2304

147. Kt3
   H+ [extracellular] + potassium [cytoplasm] -> H+ [cytoplasm] + potassium [extracellular]
   Genes: ApDm4_2626 or ApDm4_1943

148. MN2t3
   H+ [extracellular] + Mn2+ [cytoplasm] -> H+ [cytoplasm] + Mn2+ [extracellular]
   Genes: ApDm4_2725

149. Manganese transport in via proton symport
   H+ [extracellular] + Mn2+ [extracellular] -> H+ [cytoplasm] + Mn2+ [cytoplasm]
   Genes: ApDm4_2080

150. NI2t3
   H+ [extracellular] + nickel [cytoplasm] -> H+ [cytoplasm] + nickel [extracellular]
   Genes: ApDm4_2725

151. Nickel transport via ABC system, EC 3.6.3.24
   ATP [cytoplasm] + H2O [cytoplasm] + nickel [extracellular] -> ADP [cytoplasm] + H+ [cytoplasm] + nickel [cytoplasm] + Phosphate [cytoplasm]
   Genes: ApDm4_1821

152. ZN2t3
   H+ [extracellular] + Zinc [cytoplasm] -> H+ [cytoplasm] + Zinc [extracellular]
   Genes: ApDm4_2725

153. Zinc transport via ABC system, EC 3.6.3.5
   ATP [cytoplasm] + H2O [cytoplasm] + Zinc [extracellular] -> ADP [cytoplasm] + H+ [cytoplasm] + Phosphate [cytoplasm] + Zinc [cytoplasm]